An enzyme

Reaction:
ATP + L-aspartate + NH3 = ADP + phosphate + L-asparagine

Reactions in KEGG:
ATP + L-Aspartate + Ammonia <=> ADP + Orthophosphate + L-Asparagine (R00482)

Substrates:
ATP; L-aspartate; NH3

Products:
ADP; phosphate; L-asparagine

The enzyme described above: aspartate---ammonia ligase (ADP-forming)
EC 6.3.1.4
Class: Ligases > Forming carbon-nitrogen bonds > Acid-D-ammonia (or amine) ligases (amide synthases)
Systematic name: L-aspartate:ammonia ligase (ADP-forming)
Also called: asparagine synthetase (ADP-forming); asparagine synthetase (adenosine diphosphate-forming)

History:
EC 6.3.1.4 created 1972

References:
Nair PM. Asparagine synthetase from gamma-irradiated potatoes. Arch Biochem Biophys 133:208-15 (1969) PMID:5820987
